Organism: Pseudomonas aeruginosa PAO1
Location: Cytoplasmic
General function: signal transduction, phosphorelay signal transduction system
Specific function: phosphorelay sensor kinase activity, protein binding, signal transducer activity

## Gene Ontology
Function: phosphorelay sensor kinase activity; protein binding; signal transducer activity
Process: signal transduction; phosphorelay signal transduction system

Protein: hypothetical protein (PA0338)